# AT2G19010, GDSL esterase/lipase (Arabidopsis thaliana)

Lipid-related gene in the LIPID MAPS Proteome Database (LMP010281). Gene ID 816418. UniProt O65921.

Synonyms: T20K24.2; T20K24_2
Alternate names: GDSL esterase/lipase
EC Number: 3.1.1.-
Similarity: Belongs to the 'GDSL' lipolytic enzyme family. {ECO:0000305}.
Subcellular Location: Secreted {ECO:0000305}.
BioCyc pathways: triacylglycerol degradation
GO function: hydrolase activity, acting on ester bonds (IEA)
GO process: lipid catabolic process (IEA)
GO component: extracellular region (IEA)
Domains: Lipase, GDSL